TBX21 Methylation as a Potential Regulator of Immune Suppression in CMS1 Subtype Colorectal Cancer
TBX21 Methylation as a Potential Regulator of Immune Suppression in CMS1 Subtype Colorectal Cancer. Yuanyuan Shen, et al. Cancers (Basel). 2022 Oct;14(19):4594. PMC9558549, F1

An outline of the methods and organization of this study. This flowchart describes the multi-omics we included and the process of how we breakdown patients by CMS classification. We then compared CMS1 and other CMS subtypes to determine DEGs and DMGs. Then, the MCPcounter score was calculated and survival analysis was undertaken using the identified CD8+ T exhaustion cell maker and immuno-crosstalk gene. Pathway associations were determined for DEGs using the Reactome online browser. Tumor mutation burden and neoantigen were used to evaluate the CMS subtypes. Eleven publicly available datasets were used to validate our partial results. scRNA, single-cell RNA-Seq; DMG, differentially methylated gene; DEG, differentially expressed gene.
